Binding of antagonist, NMDA receptors leads to Inhibition, NMDARs
Key event relationship 229, AOP-Wiki
Upstream event: Binding of antagonist, NMDA receptors
Downstream event: Inhibition, NMDARs

Part of:
- Chronic binding of antagonist to N-methyl-D-aspartate receptors (NMDARs) during brain development leads to neurodegeneration with impairment in learning and memory in aging (AOP 12)
- Chronic binding of antagonist to N-methyl-D-aspartate receptors (NMDARs) during brain development induces impairment of learning and memory abilities (AOP 13)

Description:
It is well documented that prolonged/chronic antagonism of NMDARs triggers the downstream KE named inhibition of NMDARs. Shorter term binding to the same receptors may trigger different downstream KEs, such as up-regulation of the NMDARs, resulting in toxic increased influx of calcium and to cell death. Consequently, this information can be captured in other KERs and AOP.

Biological plausibility:
There is structural mechanistic understanding supporting the relationship between MIE (NMDARs, binding of antagonists) and KE (NMDARs, inhibition). Crystal structure studies are used to study the binding of antagonists/agonists to NMDA receptors. In case of NMDAR antagonists, the binding to the receptor causes LBD conformation changes which promote channel closure leading to reduced Ca+2 influx (Blanke and VanDongen, 2009). This lack of measurable ion flux is applied as an indication of NMDAR inhibition.

Empirical evidence:
Include consideration of temporal concordance here
In slices of cerebellum derived from postnatal days 6-30 (PND 6-30) Sprague Dawley rats, 10 µM MK-801 completely blocked evoked NMDA excitatory postsynaptic currents (EPSCs) as it has been demonstrated by patch clamp technique (Rumbaugh and Vicini, 1999). The same technique has been employed in cortical slices from C57BL/6 mice of both genders and different age groups (P8-12, P21-28 or P45-90), showing that 1 µM APV and 50 nM NVP-AAM077 antagonise a similar amount of NMDA receptor current independently of the age (de Marchena et al., 2008).
Pb acts as a non-competitive, voltage independent antagonist of NMDAR. Pb action partially overlaps with that of zinc (Gavazzo et al., 2008)
Pb2+ has potent inhibitory effects on the NMDA receptor (Alkondon et al., 1990; Guilarte and Miceli, 1992; Guilarte, 1997; Gavazzo et al., 2001). In rat hippocampal neurons, Pb2+ (2.5-50 μM) inhibits NMDA-induced whole-cell and single-channel currents in a concentration-dependent manner, suggesting that Pb2+ can decrease the frequency of NMDA-induced channel activation (Alkondon et al., 1990). In the same study, they have examined the effect of Pb2+ on the binding of [3H]MK-801 to the rat brain hippocampal membranes and showed that Pb2+ inhibits the binding of [3H]-MK-801 in a concentration dependent manner with an IC50 value close to 7 µM (Alkondon et al., 1990). These inhibitory effects of Pb2+ on NMDA receptors activation appear to be age and brain region specific (Guilarte, 1997; Guilarte and Miceli, 1992). The Pb2+ IC50 is significantly lower in cortical membranes prepared from neonatal than from adult rats, whereas the hippocampus is more sensitive than the cerebral cortex since the Pb2+ IC50 is significantly lower in the hippocampus (Guilarte and Miceli, 1992). The number of [3H]-MK-801 binding sites associated with the high and low affinity sites of Pb2+ inhibition in the hippocampus of rats is increased as a function of age, peaking at PND 28 and 21 (Guilarte, 1997). High and low affinity Pb(2+)-sensitive [3H]-MK-801 binding sites have also been measured in the cerebral cortex during early development, but that has not been possible to evaluate after PND 14.
The developing brain is more sensitive than the adult brain to Pb2+-induced effects mediated through the NMDA receptor. Moreover, the hippocampus appears to be particularly vulnerable as in this brain structure NMDA receptors undergo subunit specific changes during developmental Pb2+ exposure (Guilarte and McGlothan, 1998). Exposure to Pb2+ during synaptogenesis causes decreased expression of hippocampal NR2A-subunit of NMDARs at synapses and increased targeting of NR2B-NMDARs to dendritic spines (without increased NR2B-NMDARs expression) (Nihei and Guilarte, 1999; Neal et al., 2011; Zhang et al., 2002).

Uncertainties and inconsistencies:
Pb2+ has been found to produce either potentiation or inhibition depending on: a) the subunit composition of NMDA receptors, b) endogenous glutamate concentration and c) Pb2+ dosage. In case that the NMDA receptors are saturated by agonist, Pb2+ at low concentrations (<1 µM) acts as a positive modulator of agonist action at NR1b-2AC and NR1a-2AB subunit complexes, whereas at higher concentrations, Pb2+ it behaves as a potent inhibitor of all recombinant NMDA receptors tested and was least potent at NR1b-2AC (Omelchenko et al., 1996; 1997), meaning that Pb2+ is not always acting as NMDAR inhibitor but it can also behave as NMDAR activator under certain conditions.
As an alternative mechanism of toxicity, Pb was shown to cause oxidative stress. In addition, it has the ability to substitute other bivalent cations like Ca2+,Mg2+, Fe2+ and monovalent cations like Na+ (for review, see Flora et al., 2012)

Quantitative understanding:
Is it known how much change in the first event is needed to impact the second? Are there known modulators of the response-response relationships? Are there models or extrapolation approaches that help describe those relationships?
To predict how potent an antagonist can be, the half maximal inhibition concentrations (IC50) and the half maximal effective concentration (EC50) of glutamate/glycine induced currents is measured in NMDA receptors from brain slices and cells or in recombinantly expressed receptors. Traynelis et al. 2010 summarised the IC50 values for competitive, noncompetitive and uncompetitive antagonists in different subunits of NMDA receptors. The inhibitory effect (efficacy) of antagonists on NMDA receptors has been found to be dependent on:
-the type of subunits that form the NMDA receptors depending on the developmental stage -the chemical structure of the antagonists
-the binding site of receptor that the antagonists prefer
-how tightly an antagonist binds to the receptor (affinity)
At CA3-CA1 synapses, NMDARs are largely composed of NR1 (NMDA receptor subunit 1)-NR2A or NR1-NR2B containing subunits. Recent, but controversial, evidence has correlated NR1-NR2A receptors with the induction of LTP and NR1-NR2B receptors with LTD. However, LTP can be induced by activation of either subtype of NMDAR and the ratio of NR2A:NR2B receptors has been proposed as an alternative determinant of the direction of synaptic plasticity (Mac Donald et al., 2006).
Pb2+: Although the NR2 subunits have different Zn2+ binding sites i.e. the NR2A-NMDAR binds Zn2+ at a high-affinity site (nM affinity) while the NR2B-NMDAR binds Zn2+ with lower affinity (µM range); the Pb2+ IC50 for wild type NR2A-NMDARs was reported to be 1.3 µM, while the Pb2+ IC50 of wild type NR2B-NMDARs was 1.2 µM (Gavazzo et al., 2008). Similar findings were published by Lasley and Gilbert (1999) using cortical neurons from adult rats. The IC50 for Pb2+ ranged from 1.52 to 4.86 µM, with the ranking of Pb2+ potency in inhibition of NMDA receptor subunits to be NR1b-2A>NR1b-2C>NR1b-2D>NR1b-2AC after experiments that have been conducted in Xenopus oocytes injected with cRNAs for different combinations of NMDA receptor subunits (Omelchenko et al., 1997).

Taxonomic applicability:
The biophysical properties of rat and human receptors have been mostly assessed through recombinant studies, whereas the pharmacological properties of rat and human NMDA receptors have not been fully explored and compared yet (Hedegaard et al., 2012). Mean channel open times for human NMDA receptor subtypes in recombinant protein studies are similar to those of the corresponding rat NMDA receptor subtypes. However, mean single-channel conductances for human NMDA receptor subtypes appear lower than those of the corresponding rat NMDA receptor subtypes. Regarding pharmacological properties of the receptors, the differences were less than 2-fold and were not observed at the same subtypes for all the antagonists tested, suggesting that the molecular pharmacology of NMDA receptor is conserved between human and rat, although some inter-species differences are seen in IC50 values using two-electrode voltage-clamp recordings (Hedegaard et al., 2012),

References:
Alkondon M, Costa AC, Radhakrishnan V, Aronstam RS, Albuquerque EX. (1990) Selective blockade of NMDA-activated channel currents may be implicated in learning deficits caused by lead. FEBS Lett. 261: 124-130.
Blanke ML, VanDongen AMJ. (2009) Activation Mechanisms of the NMDA Receptor. In: Van Dongen AM, editor. Biology of the NMDA Receptor. Boca Raton (FL): CRC Press; Chapter 13. Available from: http://www.ncbi.nlm.nih.gov/books/NBK5274/
de Marchena J, Roberts AC, Middlebrooks PG, Valakh V, Yashiro K, Wilfley LR, Philpot BD. (2008) NMDA receptor antagonists reveal age-dependent differences in the properties of visual cortical plasticity. J Neurophysiol. 100: 1936-1948.
Flora G, Gupta D, Tiwari A. 2012. Toxicity of lead: A review with recent updates. Interdisciplinary toxicology 5(2): 47-58.
Gavazzo P, Gazzoli A, Mazzolini M, Marchetti C. (2001) Lead inhibition of NMDA channels in native and recombinant receptors. NeuroReport. 12: 3121-3125.
Gavazzo P, Zanardi I, Baranowska-Bosiacka I, Marchetti C. (2008) Molecular determinants of Pb2+ interaction with NMDA receptor channels. Neurochem Int. 52: 329-337.
Guilarte TR, Miceli RC. (1992) Age-dependent effects of lead on [3H]-MK-801 binding to the NMDA receptor-gated ionophore: In vitro and in vivo studies. Neurosci Lett. 148: 27-30.
Guilarte TR. (1997) Pb2+ Inhibits Nmda Receptor Function at High and Low Affinity Sites: Developmental and Regional Brain Expression. Neurotoxicology 18: 43-51.
Guilarte TR, McGlothan JL. (1998) Hippocampal NMDA Receptor mRNA Undergoes Subunit Specific Changes During Developmental Lead Exposure. Brain Res. 790: 98-107.
Hedegaard MK, Hansen KB, Andersen KT, Bräuner-Osborne H, Traynelis SF. (2012) Molecular pharmacology of human NMDA receptors. Neurochem Int. 61: 601-609.
Lasley SM, Gilbert ME. (1999) Lead inhibits the rat N-methyl-d-aspartate receptor channel by binding to a site distinct from the zinc allosteric site. Toxicol Appl Pharmacol. 159: 224-233.
MacDonald JF, Jackson MF, Beazely MA. (2006) Hippocampal long-term synaptic plasticity and signal amplification of NMDA receptors. Crit Rev Neurobiol. 18: 71-84.
Neal AP, Worley PF, Guilarte TR. (2011) Lead exposure during synaptogenesis alters NMDA receptor targeting via NMDA receptor inhibition. Neurotoxicology 32: 281-289.
Nihei MK, Guilarte TR. (1999) NMDAR-2A subunit protein expression is reduced in the hippocampus of rats exposed to Pb2+ during development. Brain Res Mol Brain Res. 66: 42-49.
Omelchenko IA, Nelson CS, Marino JL., Allen CN. (1996). The sensitivity of N-methyl-d-aspartate receptors to lead inhibition is dependent on the receptor subunit composition. J Pharmacol Exp Ther. 278: 15-20.
Omelchenko IA, Nelson CS, Allen CN. (1997) Lead inhibition of N-Methyl-D-aspartate receptors containing NR2A, NR2C and NR2D subunits. J Pharmacol Exp Ther. 282: 1458-1464.
Rumbaugh G, Vicini S. (1999) Distinct Synaptic and Extrasynaptic NMDA Receptors in Developing Cerebellar Granule Neurons. J Neurosc. 19: 10603-10610.
Traynelis S, Wollmuth LP, McBain CJ, Menniti FS, Vance KM, Ogden KK, Hansen KB, Yuan H, Myers SJ, Dingledine R. (2010) Glutamate receptor ion channels: structure, regulation, and function. Pharmacol Rev. 62: 405-496.
Zhang XY, Liu AP, Ruan DY, Liu J. (2002) Effect of developmental lead exposure on the expression of specific NMDA receptor subunit mRNAs in the hippocampus of neonatal rats by digoxigenin-labeled in situ hybridization histochemistry. Neurotox Teratol 24: 149-160.